Graphical abstract and proposed pathway of rhMFGE8 administration attenuate hippocampal injury by improving neurogenesis in SAH models
MFGE8 promotes adult hippocampal neurogenesis in rats following experimental subarachnoid hemorrhage via modifying the integrin β3/Akt signaling pathway. Zhen-Yan Li, et al. Cell Death Discov. 2024;10(NA). PMC11317487, F0

Graphical abstract and proposed pathway of rhMFGE8 administration attenuate hippocampal injury by improving neurogenesis in SAH models. SAH caused hippocampal injury and neurogenesis interruption. Administered exogenous MFGE8, recombinant human MFGE8(rhMFGE8), could ameliorate hippocampal injury and improve neurological functions after SAH. Mechanistically, MFGE8 bind to the receptor integrin β3, which activated the PI3K/Akt pathway to increase the mTOR expression, and further promote the expression of cyclin D1, HPCA and DCX. rhMFGE8 could attenuated hippocampal injury by improving neurogenesis after SAH, however, know down integrin β3 or pharmacological inhibited PI3K/Akt by ly294002 or MK2206 reversed the neuro-protective effect of rhMFGE8

Possible Homo sapiens genes, matched automatically to the figure's text: MFGE8, MTOR, HPCA, CCND1, DCX
